SPNS lysolipid transporter 2, sphingosine-1-phosphate
Class: transporter
Family: SLC63 Sphingosine phosphate transporters
Genes: human SPNS2; mouse Spns2; rat Spns2

Ligands:
- SLB1122168 (inhibitor, inhibition; pIC50 7.0; human; PMID 37010497)
- SLF1081851 (inhibitor, inhibition; pIC50 5.7; human; PMID 35609189)
- SLF80821178 (inhibitor, inhibition; pIC50 7.3; human)